A compound

[Properties]
- Formula: C20H28N10O21P4
- Exact mass: 868.0381
- Mol weight: 868.39

[Reactions]
- 2 GTP <=> Diphosphate + this compound (R00012, EC 2.7.7.45)
- this compound + H2O <=> GTP + GMP (R01232, EC 3.6.1.17)

[Pathways]
- Purine metabolism (map00230)
- Metabolic pathways (map01100)

Name of this compound: P1,P4-Bis(5'-guanosyl) tetraphosphate
KEGG compound C01261
Also called: GppppG; Bis(5'-guanosyl) tetraphosphate

[Cross-references]
- PubChem: 4480
- ChEBI: 15883
- PDB-CCD: 86P[PDBj]
- J-GLOBAL: J398.256D
